# TPP regulon

Organism: Rhodospirillum rubrum ATCC 11170
Source: RegPrecise 3
Regulator type: RNA regulatory element
Size: 1 genes in 1 operons
Method: comparative genomics reconstruction; positions are relative to the first gene's start codon

Regulated operons:
Operon thiC
  Element: ACCTGTTCCAGGGGG... at -205 (score 56.4)
  thiC (Rru_A2008): Thiamin biosynthesis protein ThiC

Biological process: Thiamine biosynthesis
Effector: Thiamine pyrophosphate
Regulator family: RF00059
Regulog: TPP - Rhodospirillales
